Nfix mouse PMID:26923583
Organism: Mus musculus
Type: Gene Ontology causal activity model
Gene products: Mstn, Nfix

Activities:
1. activity of Nfix [mutant phenotype: PMID 26923583]
   occurs in: myoblast [PMID 26923583]
   part of: transcription by RNA polymerase II [PMID 26923583]
2. activity of Mstn [mutant phenotype: PMID 26923583]
   part of: skeletal muscle satellite cell differentiation [PMID 26923583]
3. activity of Mstn [mutant phenotype: PMID 26923583]
   part of: skeletal muscle tissue regeneration [PMID 26923583]
4. activity of Nfix [mutant phenotype: PMID 26923583]
   part of: skeletal muscle satellite cell differentiation [PMID 26923583]
5. activity of Nfix [mutant phenotype: PMID 26923583]
   part of: skeletal muscle tissue regeneration [PMID 26923583]
6. activity of Nfix [mutant phenotype: PMID 26923583]
   part of: response to wounding [PMID 26923583]
7. activity of Nfix [mutant phenotype: PMID 26923583]
   part of: skeletal muscle tissue development [PMID 26923583]